Reaction: CMP + VI3NeuAc-nLc6Cer = nLc6Cer + CMP-N-acetylneuraminate
Not balanced or not checked.
Compounds:
- CMP (MNXM1103302; chebi:60377), C9H12N3O8P, charge -2, SMILES NC1=NC(=O)N([C@@H]2O[C@H](COP(=O)([O-])[O-])[C@@H](O)[C@H]2O)C=C1
- VI3NeuAc-nLc6Cer (MNXM731278; keggG:G00088)
- nLc6Cer (MNXM4137; hmdb:HMDB0062507), C60H105N3O33, charge 0, SMILES CCCCCCCCCCCCCC=C[C@@H](O)[C@H](CO[C@@H]1O[C@H](CO)[C@@H](O[C@@H]2O[C@H](CO)[C@H](O)[C@H](O[C@@H]3O[C@H](CO)[C@@H](O[C@@H]4O[C@H](CO)[C@H](O)[C@H](O[C@@H]5O[C@H](CO)[C@@H](O[C@@H]6O[C@H](CO)[C@H](O)[C@H](O)[C@H]6O)[C@H](O)[C@H]5N=C(C)O)[C@H]4O)[C@H](O)[C@H]3N=C(C)O)[C@H]2O)[C@H](O)[C@H]1O)N=C(C)O
- CMP-N-acetylneuraminate (MNXM728327; keggG:G10616)

The same reaction in each source database:
- KEGG: CMP-N-acetylneuraminate + nLc6Cer <=> CMP + VI3NeuAc-nLc6Cer

Names: N-acetyllactosaminide alpha-2,3-sialyltransferase
EC numbers: 2.4.3.6 (N-acetyllactosaminide alpha-2,3-sialyltransferase)
Source identifiers: KEGG R06037
MetaNetX MNXR109998
